# dagA

Organism: Dictyostelium discoideum
Source: Gene Ontology annotations (dictyBase)

Activated targets (1):
- acaA (Q03100), adenylate cyclase: target of enzyme activator activity, mutant phenotype, PMID 8089184

Targets with no stated sign (1):
- erkB (Q54QB1), ERK subfamily protein kinase: target of protein kinase regulator activity, mutant phenotype, PMID 9020088

Regulator gene: DDB_G0285161, PH domain-containing protein
